Organism: Escherichia coli K-12 MG1655
EC: 2.7.4.23
General function: Involved in protein binding
Specific function: Belongs to an operon involved in alkylphosphonate uptake and C-P lyase. Exact function not known

## Reactions
Ribose 1,5-bisphosphate + Adenosine triphosphate => Adenosine diphosphate + Phosphoribosyl pyrophosphate + ADP

## Metabolites
Adenosine triphosphate; ADP; Phosphoribosyl pyrophosphate; Ribose 1,5-bisphosphate

## References
PMID 9278503, PMID 7610040, PMID 2155230, PMID 16738553, PMID 1840580

Protein: ATP-binding protein phnN (phnN, b4094, UniProt P16690)